MAX (MYC associated factor X)
Signalling relations curated in SPIKE. Organism: Homo sapiens.

Member of: Max-Myc (complex); MYC-MAX-MIZ1 (complex)
Upstream: MIR22 inhibits (-) MAX. Luciferase activity assay [Ting 2010, PMID 20214878]
Upstream: CK2 regulates (effect not stated) MAX by phosphorylation [Berberich 1992, PMID 1737614]
Upstream: CK2 activates (+) MAX by phosphorylation. inhibits irs degradation by caspase 5 [Krippner-Heidenreich 2001, PMID 11535131]
Interacts with: SNIP1 (Y2H) [PMID 17145710]; CLIP2 (Y2H) [PMID 20936779]; PLEKHF2 (IP) [PMID 16189514]; MGA (Y2H) [PMID 20936779]; SMAD4 (IP) [PMID 16189514]; SMAD3 (IP) [PMID 16189514]; PPP1CB (Y2H) [PMID 17145710]; PPP1CC (Y2H) [PMID 17145710]; PPP1CA (Y2H) [PMID 17145710]; COPS5 (Y2H) [PMID 20936779]; TXLNG (Y2H) [PMID 20936779]; MNT (IP) [PMID 9184233]; MXI1 (IP) [PMID 16189514]; MYCN (Y2H) [PMID 2006410, 17145710]; MYCL (IP) [PMID 10229200, 16189514]; MYC (Y2H) [PMID 9680483, 17145710, 17353931]; MSH2 (IP) [PMID 16189514]; TAF1 (Y2H) [PMID 20936779]; MXD4 (IP) [PMID 16189514]; CUX1 (Y2H) [PMID 20936779]; PLEKHA5 (Y2H) [PMID 20936779]; SPAG9 (IP) [PMID 16189514]